Candidate Homo sapiens genes, from OCR of the figure and alias matching: PBK, BCR, SYK, CD19, RAC1, MDM2, MYC
Candidate Mus musculus genes, from OCR of the figure and alias matching: Pbk, Bcr, Syk, Cd19, Rac1, ras, Mdm2, tor, Myc

Caption: PI3K-Akt pathway is a top enriched signaling pathway. CP targets are highlighted in red.
Paper: Protective Mechanisms of Nootropic Herb Shankhpushpi (Convolvulus pluricaulis) against Dementia: Network Pharmacology and Computational Approach. Md. Abdul Hannan, et al. Evid Based Complement Alternat Med. 2022;2022:1015310. PMC9550454, F6
Pathway figure: Protective Mechanisms of Nootropic Herb Shankhpushpi (Convolvulus pluricaulis) against Dementia: Network Pharmacology and Computational Approach
